Type: protein
Organism: Homo sapiens

Curated causal relations that act on it:
CXCL1 (Growth-regulated alpha protein) up-regulates the activity of [this protein] by binding.
  Evidence (PMID 38309677; Homo sapiens): CXCL1 produces cellular chemotactic activity by binding to the CXC chemokine receptor 2 ([this protein]). In PC, this chemokine has been associated with a variety of carcinogenic mechanisms, including oncogene-induced senescence (OIS), angiogenesis, cancer metastasis, and immunosuppressive microenvironments

CXCL2 (C-X-C motif chemokine 2) up-regulates the activity of [this protein] by binding.
  Evidence (PMID 38309677; Homo sapiens): CXCL2/3, also known as macrophage inflammatory protein-2α/2β (MIP-2α/MIP-2β), share the same receptor [this protein] with CXCL1 and are able to activate neutrophils effectively

CXCL3 (C-X-C motif chemokine 3) up-regulates the activity of [this protein] by binding.
  Evidence (PMID 38309677; Homo sapiens): CXCL2/3, also known as macrophage inflammatory protein-2α/2β (MIP-2α/MIP-2β), share the same receptor [this protein] with CXCL1 and are able to activate neutrophils effectively

CXCL5 (C-X-C motif chemokine 5) up-regulates the activity of [this protein] by binding.
  Evidence (PMID 38339310; Homo sapiens, pancreatic cancer cell): CXCL5 is another ELR+ CXC chemokine and, thus, also potently attracts neutrophils. Just like CXCL1, CXCL5 also signals through [this protein], explaining why, often, CXCL5 and CXCL1 are seen to function in parallel in PDAC. CXCL5 was increased in human pancreatic tissue compared to the normal pancreas, and the knockdown of CXCL5 in pancreatic cancer cell lines reduced the proliferation and migration ability of cells

CXCL8 (Interleukin-8) up-regulates [this protein] by binding.
  Evidence (PMID 11350788; Homo sapiens): Il-8 activates both the cxcr1 and the [this protein] on microvascular endothelial cells, using different signal transduction cascades.

MIF (Macrophage migration inhibitory factor) up-regulates the activity of [this protein] by binding.
  Evidence (PMID 17435771; Mus musculus): We identify the chemokine receptors [this protein] and CXCR4 as functional receptors for MIF [] By activating both [this protein] and CXCR4, MIF displays chemokine-like functions and acts as a major regulator of inflammatory cell recruitment and atherogenesis.

PPARG (Peroxisome proliferator-activated receptor gamma) increases the expression of [this protein] by transcriptional regulation.
  Evidence (PMID 18292390): EMSA, ChIP, and transient transfection assays indicate that PPAR-gamma activates the [this protein] promoter by binding to a PPAR response element (PPRE).

GRK2 (G protein-coupled receptor kinase 2) down-regulates the activity of [this protein] by phosphorylation.
  Evidence (PMID 22634615; Mus musculus, lung): Upon activation, GRK2 phosphorylates [this protein] and causes receptor desensitization and internalization, leading to down-regulation of neutrophil chemotaxis

GRK6 (G protein-coupled receptor kinase 6) down-regulates the quantity of [this protein] by phosphorylation.
  Evidence (PMID 28529637; Homo sapiens): GRK2 mainly phosphorylates CXCR1, while GRK6 mediates [this protein] phosphorylation . Overexpression of GRK6 or treatment with [this protein] siRNA suppresses [this protein] expression in dorsal root ganglion and significantly reduces pain in animal model of neuropathic pain , .

Regulated entity: CXCR2
Identifier: P25025
Protein name: C-X-C chemokine receptor type 2